MNXR203004: reaction in the MetaNetX namespace

Reaction: 2 Fe(II)-[cytochrome c] + octanal = 2 Fe(III)-[cytochrome c] + octan-1-ol
Not balanced or not checked.

The same reaction in each source database:
- Rhea 79323: octan-1-ol + 2 Fe(III)-[cytochrome c] = octanal + 2 Fe(II)-[cytochrome c] + 2 H(+)
